MNXR156192: Energy transfer (Beta carotene to ChlA Qy)

Reaction: 4 Excited beta-carotene (MNXM1092597) + 3 Chlorophyll a (MNXM736583) = 3 Photosystem I excited chlorophyll A, Qy band (long wavelength) (MNXM1092694) + Photon energy loss (heat/fluorescence) (MNXM1093977) + 4 all-trans-beta-carotene (MNXM1108250)
Not balanced or not checked.
Compounds:
- Excited beta-carotene (MNXM1092597; biggM:bcaro_exc)
- Chlorophyll a (MNXM736583; biggM:cholphya)
- Photosystem I excited chlorophyll A, Qy band (long wavelength) (MNXM1092694; biggM:chla_qy1_exc)
- Photon energy loss (heat/fluorescence) (MNXM1093977; biggM:pho_loss)
- all-trans-beta-carotene (MNXM1108250; chebi:17579), C40H56, charge 0, SMILES CC1=C(/C=C/C(C)=C/C=C/C(C)=C/C=C/C=C(C)/C=C/C=C(C)/C=C/C2=C(C)CCCC2(C)C)C(C)(C)CCC1

The same reaction in each source database:
- BiGG ETBCARO (Energy transfer (Beta carotene to ChlA Qy)): Beta-Carotene + 0.75 Photosystem I excited chlorophyll A, Qy band (long wavelength) + 0.25 Photon energy loss (heat/fluorescence) = 0.75 Chlorophyll a + Excited beta-carotene
